Level of organisation: Cellular
Component: process nitric oxide homeostasis (GO:0033484), object endothelium (UBERON:0001986), action functional change
Upstream events: Deposition of Energy; Altered Stress Response Signaling; Increase, Oxidative Stress
Downstream events: Increase, Endothelial Dysfunction
Taxa (evidence): human (high), rat (high), mouse (moderate), rabbit (moderate)
Life stages: Adult (moderate), Not Otherwise Specified (moderate)
Sex: Male (high), Female (low), Unspecific (moderate)

Name: Altered, Nitric Oxide Levels
Key event 2067, AOP-Wiki

Part of:
- Deposition of energy leads to abnormal vascular remodeling (AOP 470, as key event)

How it works:
Nitric oxide (NO) is a diffusible molecule produced by many cell types, including endothelial cells, and is responsible for vasodilation (Schulz, Gori & Münzel, 2011; Soloviev & Kizub, 2019). The source of endogenous NO is L-arginine (Burov et al., 2022). Production of NO in the body can occur through nitric oxide synthase (NOS), an enzyme that degrades L-arginine in the presence of oxygen and nicotinamide adenine dinucleotide phosphate (NADPH) (Luiking, Engelen & Deutz, 2010). Tetrahydrobiopterin (BH4) is an important cofactor of NOS, allowing the enzymatic production of NO. A non-enzymatic method to produce NO includes the reduction of nitrite (Luiking, Engelen & Deutz, 2010). NO is constitutively produced by endothelial nitric oxide synthase (eNOS) and neuronal NOS (nNOS), and can be increased by inducible NOS (iNOS) (Powers & Jackson, 2008). Changes in the expression or activity of NOS enzymes can cause changes in NO levels. For example, iNOS is mainly regulated through transcription and its upregulation can result in increased production of NO (Farah, Michel & Balligand, 2018). Also, eNOS can be regulated by Ca2+ concentrations and blood flow shear stress through phosphorylation at Ser1177 (activating) and Thr495 (inhibiting) (Förstermann, 2010).

How it is measured or detected:
Without measuring NO levels directly, NOS levels can be used as a proxy to measure NO production. eNOS and iNOS are common points for assessing NO levels indirectly. Decreased NOS protein expression often corresponds to a decrease in NO. However, it is important to note that NOS levels do not perfectly correlate with NO levels. Increased NOS can also decrease NO if paired with a simultaneous increase in ROS, which, through oxidizing the enzyme’s cofactor BH4, causes NOS uncoupling (Forstermann, 2010; Zhang et al., 2009). Uncoupled NOS produces additional ROS that react with NO and reduce its overall abundance. Therefore, in this case, higher levels of NOS correlate to increased quantity of uncoupled NOS and a subsequent drop in NO bioavailability (Soloviev & Kizub, 2019).
Assay | Reference | Description | OECD Approved Assay
Western blotting/immunoblotting | (Hong et al., 2013; Baker et al., 2009; Yan et al., 2020; Zhang et al., 2009; Zhang et al., 2008; Shi et al., 2012; Azimzadeh et al., 2017; Azimzadeh et al., 2015) | Western blotting/immunoblotting is used to determine levels of inducible and endothelial NOS (NO synthesizing enzyme) in its phosphorylated and unphosphorylated forms, as well as nitrotyrosine (an indicator of NO). NOS and nitrotyrosine are detected by antibodies of each protein, visualized using chemiluminescence, and quantified using densitometry. | No
Nitric oxide/nitrate/nitrate (NOx) assay kit (Griess assay) | (Azimzadeh et al., 2017; Adbel-Magied & Shedid, 2019; Yan et al., 2020; Cervelli et al., 2017; Siamwala et al., 2010) | Levels of nitrite/nitrate (NOx) are determined using the NO assay kit. Nitrate reductase is used to convert nitrate into nitrite and the Griess reagent is then used to quantify levels of nitrite. | No
Immunohistochemical staining | (Fuji et al., 2016) | Uses an antibody to detect and measure levels of eNOS. | No
Immunofluorescence | (Hamada et al., 2019) | Uses fluorescent dye-labeled eNOS antibodies to visualize and determine eNOS levels. | No
ELISA kit | (Hasan et al., 2020; Azimzadeh et al., 2015) | Used to determine levels of NO and iNOS in serum by immobilizing the target antigen and binding it to associated antibodies linked to reporter enzymes. The activity of the reporter enzymes is then measured to determine levels of NO and iNOS. |
4-amino-5-methylamino-2′,7′-difluorofluorescein diacetate (DAF-FM) fluorescent probe | (Soucy et al., 2011; Soucy et al., 2010) | Used to detect low concentrations of NO by reacting with it to become a fluorescent benzotriazole that can then be visualized and measured. | No

Taxonomic applicability:
Taxonomic applicability: Altered nitric oxide is applicable to vertebrates only, as endothelial NO synthase (eNOS) is required for the formation of NO from the amino acid, L-arginine, and only vertebrates have a true endothelial lining (Yano et al., 2007).
Life stage applicability: This key event is not life stage specific.
Sex applicability: This key event is not sex specific (Soucy et al., 2011; Takeda et al., 2003).
Evidence for perturbation by a stressor: Current literature provides ample evidence of external stressors, including ionizing radiation exposure and altered gravity, inducing significant changes to levels of nitric oxide, nitrate, and NO synthase (Soucy et al., 2011; Zhang et al., 2009).

References:
Abdel-Magied, N. and S. M. Shedid (2019), “Impact of zinc oxide nanoparticles on thioredoxin-interacting protein and asymmetric dimethylarginine as biochemical indicators of cardiovascular disorders in gamma-irradiated rats”, Environmental Toxicology, Vol. 35/4, John Wiley & Sons, Inc., Hoboken, https://doi.org/10.1002/tox.22879
Azimzadeh, O. et al. (2015), “Integrative Proteomics and Targeted Transcriptomics Analyses in Cardiac Endothelial Cells Unravel Mechanisms of Long-Term Radiation-Induced Vascular Dysfunction”, Journal of Proteome Research, Vol. 14/2, American Chemical Society, Washington, https://doi.org/10.1021/pr501141b
Azimzadeh, O. et al. (2017), “Proteome analysis of irradiated endothelial cells reveals persistent alteration in protein degradation and the RhoGDI and NO signalling pathways”, International Journal of Radiation Biology, Vol. 93/9, Informa, London, https://doi.org/10.1080/09553002.2017.1339332
Baker, J. E. et al. (2009), “10 Gy total body irradiation increases risk of coronary sclerosis, degeneration of heart structure and function in a rat model”, International Journal of Radiation Biology, Vol. 85/12, Informa, London, https://doi.org/10.3109/09553000903264473
Burov, O. N. et al. (2022), “Mechanisms of nitric oxide generation in living systems”, Nitric Oxide, Vol. 118, Elsevier, Amsterdam, https://doi.org/10.1016/j.niox.2021.10.003.
Cervelli, T. et al. (2017), “A new natural antioxidant mixture protects against oxidative and DNA damage in endothelial cell exposed to low-dose irradiation”, Oxidative Medicine and Cellular Longevity, Vol. 2017, Hindawi, London, https://doi.org/10.1155/2017/9085947
Farah, C., L. Y. M. Michel and J.-L. Balligand. (2018), "Nitric oxide signalling in cardiovascular health and disease", Nature Reviews Cardiology, Vol. 15/5, Springer Nature, London, https://doi.org/10.1038/nrcardio.2017.224.
Förstermann, U. (2010), "Nitric oxide and oxidative stress in vascular disease", Pflügers Archiv - European Journal of Physiology, Vol. 459, Springer Nature, London, https://doi.org/10.1007/S00424-010-0808-2.
Fuji, S. et al. (2016), “Association between endothelial function and micro-vascular remodeling measured by synchrotron radiation pulmonary micro-angiography in pulmonary arterial hypertension”, General Thoracic and Cardiovascular Surgery, Vol. 64/10, Springer, London, https://doi.org/10.1007/s11748-016-0684-6
Hamada, N. et al. (2020), “Ionizing Irradiation Induces Vascular Damage in the Aorta of Wild-Type Mice”, Cancers, Vol. 12/10, Multidisciplinary Digital Publishing Institute, Basel, https://doi.org/10.3390/CANCERS12103030
Hamada, N. et al. (2022), “Temporal Changes in Sparing and Enhancing Dose Protraction Effects of Ionizing Irradiation for Aortic Damage in Wild-Type Mice”, Cancers, Vol. 14/14, Multidisciplinary Digital Publishing Institute, Basel, https://doi.org/10.3390/cancers1414331
Hasan, H. F., R. R. Radwan and S. M. Galal (2020), “Bradykinin‐potentiating factor isolated from Leiurus quinquestriatus scorpion venom alleviates cardiomyopathy in irradiated rats via remodelling of the RAAS pathway”, Clinical and Experimental Pharmacology and Physiology, Vol. 47/2, Wiley-Blackwell, Hoboken, https://doi.org/10.1111/1440-1681.13202
Hong, C. W. et al. (2013), “Involvement of inducible nitric oxide synthase in radiation-induced vascular endothelial damage”, Journal of Radiation Research, Vol. 54/6, Oxford University Press, Oxford, https://doi.org/10.1093/JRR/RRT066
Powers, S. K. and M. J. Jackson. (2008), "Exercise-Induced Oxidative Stress: Cellular Mechanisms and Impact on Muscle Force Production", Physiological Reviews, Vol. 88/4, The American Physiological Society, Rockville, https://doi.org/10.1152/physrev.00031.2007.
Schulz, E., T. Gori and T. Münzel. (2011), "Oxidative stress and endothelial dysfunction in hypertension", Hypertension Research, Vol. 34/6, Nature Portfolio, London, https://doi.org/10.1038/hr.2011.39.
Shi, F. et al. (2012), “Effects of Simulated Microgravity on Human Umbilical Vein Endothelial Cell Angiogenesis and Role of the PI3K-Akt-eNOS Signal Pathway”, PLoS ONE, Vol. 7/7, PLOS, San Francisco, https://doi.org/10.1371/journal.pone.0040365
Siamwala, J. H. et al. (2010), “Simulated microgravity perturbs actin polymerization to promote nitric oxide-associated migration in human immortalized Eahy926 cells”, Protoplasma, Vol. 242/1, Springer, London, https://doi.org/10.1007/S00709-010-0114-Z
Soloviev, A. I. and I. V. Kizub. (2019), "Mechanisms of vascular dysfunction evoked by ionizing radiation and possible targets for its pharmacological correction", Biochemical Pharmacology, Vol. 159, Elsevier, Amsterdam, https://doi.org/10.1016/J.BCP.2018.11.019
Soucy, K. G. et al. (2010), “Dietary inhibition of xanthine oxidase attenuates radiation-induced endothelial dysfunction in rat aorta”, Journal of Applied Physiology, Vol. 108/5, American Physiological Society, Rockville, https://doi.org/10.1152/japplphysiol.00946.2009.
Soucy, K. G. et al. (2011), “HZE 56Fe-ion irradiation induces endothelial dysfunction in rat aorta: Role of xanthine oxidase”, Radiation Research, Vol. 176/4, Radiation Research Society, Bozeman, https://doi.org/10.1667/RR2598.1.
Yan, T., et al. (2020), “Ionizing radiation induces BH4 deficiency by downregulating GTP-cyclohydrolase 1, a novel target for preventing and treating radiation enteritis”, Biochemical Pharmacology, Vol. 180, Elsevier, Amsterdam, https://doi.org/10.1016/J.BCP.2020.114102
Takeda, I., et al. (2013), “Possible Role of Nitric Oxide in Radiation-Induced Salivary Gland Dysfunction”, Radiation Research, Vol. 159/4, BioOne, https://doi.org/10.1667/0033-7587(2003)159[0465:PRONOI]2.0.CO;2
Yano, K., et al. (2007), “Phenotypic heterogeneity is an evolutionarily conserved feature of the endothelium”, Blood, Vol. 109/2, American Society of Hematology, Washington, D.C., https://doi.org/10.1182/blood-2006-05-026401
Yao, L. et al. (2010), "The role of RhoA/Rho kinase pathway in endothelial dysfunction", Journal of Cardiovascular Disease Research, Vol. 1/4, Elsevier, Amsterdam, https://doi.org/10.4103/0975-3583.74258
Zhang, R. et al. (2009), “Blockade of AT1 receptor partially restores vasoreactivity, NOS expression, and superoxide levels in cerebral and carotid arteries of hindlimb unweighting rats”, Journal of Applied Physiology, Vol. 106, American Physiological Society, Rockville, https://doi.org/10.1152/japplphysiol.01278.2007